ThiR regulon
Thermococcus kodakaraensis KOD1, RegPrecise 3

Biological process: Thiamine transport; Thiamine biosynthesis
Effector: Thiamine phosphate
Regulator family: [Other]
Regulator locus tag: TK2197
Regulog: ThiR - Thermococcales
Regulator type: Transcription factor
Regulation mode: repressor
Size: 5 genes in 3 operons
Method: comparative genomics reconstruction; positions are relative to the first gene's start codon

Regulated operons:
Operon thiC
  Sites: AAAACTAAGTTTT at -63 (score 5.6); AAAACTTTGTTAT at -42 (score 5.2)
  thiC (TK0433): Thiamin biosynthesis protein ThiC
Operon thiR-yjbQ
  Site: ATAACCTGGTTGT at -25 (score 4.2)
  thiR (TK2197): Thiamin-phosphate synthase-like transcriptional regulator ThiR
  yjbQ (TK2198): YjbQ (alternate ThiE)
Operon thi4-thiDN
  Sites: ATAACAAAGTTTT at -66 (score 5.2); AAAACTTAGTTTT at -45 (score 5.6)
  thi4 (TK0434): Thiazole biosynthetic enzyme Thi4
  thiDN (TK0435): Phosphomethylpyrimidine kinase (EC 2.7.4.7) / Thiamin-phosphate synthase ThiN (EC 2.5.1.3)
